3-ketodihydrosphingosine reductase TSC10 (gene TSC10, UniProt P0CR36, HMDBP13359); also called 3-dehydrosphinganine reductase, KDS reductase

Organism: Cryptococcus deneoformans JEC21
EC: 1.1.1.102
Specific function: Catalyzes the reduction of 3-ketodihydrosphingosine (KDS) to dihydrosphingosine (DHS).
Domains: adh_short (PF00106)

Pathways
sphingolipid metabolism

Gene Ontology
Biological process: 3-keto-sphinganine metabolic process; sphingolipid biosynthetic process
Cellular component: endoplasmic reticulum membrane; integral to membrane
Molecular function: 3-dehydrosphinganine reductase activity

References
PMID 15653466